Ortholog: polysaccharide biosynthesis protein VpsE
KEGG ortholog K20946
Symbol: vpsE

Pathways
- Biofilm formation - Vibrio cholerae (map05111)

Cross-references
- COG: COG2244

References
- Yildiz FH and Schoolnik GK. Vibrio cholerae O1 El Tor: identification of a gene cluster required for the rugose colony type, exopolysaccharide production, chlorine resistance, and biofilm formation. Proc Natl Acad Sci U S A 96:4028-33 (1999) doi:10.1073/pnas.96.7.4028
- Fong JC et al. Role of Vibrio polysaccharide (vps) genes in VPS production, biofilm formation and Vibrio cholerae pathogenesis. Microbiology 156:2757-69 (2010) doi:10.1099/mic.0.040196-0
